MNXR199724: linolenate 9R-lipoxygenase

Reaction: a (9R)-HPODE-acylceramide = O2 + an acylceramide
Mass and charge balanced.
EC numbers: 1.13.11.61 (linolenate 9R-lipoxygenase)

The same reaction in each source database:
- MetaCyc RXN-23031: an acylceramide + dioxygen => a (9R)-HPODE-acylceramide
